Target: KCNQ2
Organism: Homo sapiens
Identifier: O43526
Protein name: Potassium voltage-gated channel subfamily KQT member 2

Regulation collected from pathway and interaction resources:
- KCNQ3 (Potassium voltage-gated channel subfamily KQT member 3) activates KCNQ2 [BioGRID, HPRD, SIGNOR, SPIKE; PMID 12890507, 12524525, 9836639, 18827480]
- PRKACA (cAMP-dependent protein kinase catalytic subunit alpha) acts on KCNQ2 [PhosphoSite; PMID 27621207]
- PRKCA (Protein kinase C alpha type) activates KCNQ2 [HPRD, PhosphoPoint, PhosphoSite, SIGNOR, iPTMnet; PMID 12754513]
- Signalling regulators without a cited paper, each acts on KCNQ2: CDK5, MAPK14 [PhosphoSite]
- REST (RE1-silencing transcription factor) represses transcription of KCNQ2 [ExTRI, NTNU.Curated, ReMap, TRRUST, DoRothEA confidence A; PMID 20926649]
- SP1 (Transcription factor Sp1) induces transcription of KCNQ2 [ExTRI, GEREDB, NTNU.Curated, TRRUST, DoRothEA confidence D; PMID 20926649]
- 5311358 acts on KCNQ2 [Guide2Pharma; PMID 16251430]
- Phosphorylation at Ser427 by MAPK14 [PhosphoSite]; CDK5 [PhosphoSite]
- Phosphorylation at Ser436 by MAPK14 [PhosphoSite]
- Phosphorylation at Ser438 by CAMK2A [PhosphoSite]; PRKACA [PhosphoSite]
- Phosphorylation at Ser446 by CDK5 [PhosphoSite]
- Phosphorylation at Ser455 by PRKACA [PhosphoSite]
- Phosphorylation at Ser520 by PRKCA [KEA; PMID 12754513]
- Phosphorylation at Ser523 by PRKCA [KEA; PMID 12754513]
- Phosphorylation at Ser527 by PRKCA [KEA; PMID 12754513]
- Phosphorylation at Ser530 by PRKCA [KEA; PMID 12754513]
- Phosphorylation at Ser533 by PRKCA [KEA; PMID 12754513]
- Phosphorylation at Ser540 by PRKCA [KEA; PMID 12754513]
- Phosphorylation at Ser551 by PRKCA [HPRD, KEA, SIGNOR; PMID 12754513]
- Phosphorylation at Ser558 by PRKCA [HPRD, KEA, SIGNOR; PMID 12754513]
- Binding partners, no direction known: ARIH2 [HPRD, SPIKE; PMID 16169070]; CALM1 [HINT, HPRD, SPIKE; PMID 29463698, 37857637, 38167918, 12032157, 16189514]; CALM2 [HPRD, SPIKE; PMID 12032157, 16189514]; CALM3 [HINT, HPRD, SPIKE; PMID 12032157, 32884139, 16189514]

Intercellular roles and location: intracellular, ion channel, peripheral, plasma membrane, receptor, transmembrane, transporter
NetPath pathways: Ghrelin